The artificial biosynthetic pathway of tyrosol glucosides in E
Metabolic engineering Escherichia coli for efficient production of icariside D2. Xue Liu, et al. Biotechnol Biofuels. 2019;12:261. PMC6833136, F1

The artificial biosynthetic pathway of tyrosol glucosides in E. coli. Green arrows indicated the reactions catalyzed by the heterologous enzymes. 4HPP 4-hydroxyphenylpyruvate, 4HPAA 4-hydroxyphenylacetaldehyde, 4HPA 4-hydroxyphenylacetate, UDP glucose uridine 5, 9-diphosphoglucose. AT aminotransferase, KDC keto acid decarboxylase, TDC tyrosine decarboxylase, TYO tyramine oxidase, ADH alcohol dehydrogenase

Possible Homo sapiens genes, matched automatically to the figure's text: ADHFE1, ADH6, ADH1A, ADH1B, ADH1C, ADH4, ADH5, ADH7
